CEP41: pathway-derived functional interactions
Reactome functional interaction network. Organism: Homo sapiens.

- CEP41 acts on [catalysis] RAB8A.
- CEP41 is acted on by [activation] SEPTIN2.
- CEP41 is acted on by [catalysis, same complex, shared input] PLK1.
- CEP41 is functionally linked, without direction, to [same complex, shared input] AHI1, AJUBA, B9D1, B9D2, BORA, C2CD3, CC2D2A, CEP164, CEP83, CEP89, FBF1, HMMR, MARK4, MKS1, MZT1, MZT2A, MZT2B, NEDD1, NME7, NPHP1, NPHP4, NUMA1, RAB11A, RAB3IP, RPGRIP1L, SCLT1, TCTN1, TCTN2, TCTN3, TMEM216, TMEM67, TPX2, TTBK2, TUBG1, TUBG2, TUBGCP2, TUBGCP3, TUBGCP4, TUBGCP5, TUBGCP6.
- CEP41 is functionally linked, without direction, to [same complex] ACTR1A, AKAP9, ALMS1, AURKA, CCP110, CDK1, CDK5RAP2, CEP131, CEP135, CEP152, CEP162, CEP192, CEP250, CEP290, CEP43, CEP57, CEP63, CEP70, CEP72, CEP76, CEP78, CEP97, CETN2, CKAP5, CLASP1, CNTRL, CPAP, CSNK1D, CSNK1E, DCTN1, DCTN2, DCTN3, DYNC1H1, DYNC1I2, DYNLL1, HAUS1, HAUS2, HAUS3, HAUS4, HAUS5, HAUS6, HAUS7, HAUS8, HSP90AA1, IQCB1, KIF24, MAPRE1, NDE1, NEK2, NINL, ODF2, OFD1, PAFAH1B1, PCM1, PCNT, PLK4, PPP2R1A, PRKACA, PRKAR2B, SDCCAG8, SFI1, SSNA1, TUBA1A, TUBA4A, TUBB, TUBB4A, TUBB4B, YWHAE, YWHAG.